Relations of Homo sapiens GAS5 in Comparative Toxicogenomics Database, through Pathway Commons
Gene-to-gene relations here were derived automatically, often by joining two papers through a shared chemical. They need not mean that one gene acts on the other.

GAS5 has its expression controlled by NAT10 [PMID 35877022]; NOG [PMID 27188386].
GAS5 has its state changed by AQP7 [PMID 11972053, 32406909]; AQP9 [PMID 11972053, 19341753, 32406909]; AS3MT [PMID 28537708, 32406909]; CTSL [PMID 23968587, 32406909]; GSTO1 [PMID 16930657, 32406909]; PNP [PMID 12928150, 19248796, 32406909]; SLCO1B1 [PMID 16479312, 32406909].
GAS5 is affected by 14-Deoxy-11,12-didehydroandrographolide [PMID 22101062]; 2,2',4,4'-Tetrabromodiphenyl ether [PMID 19095052]; 4-phenylbutyric acid [PMID 14583596]; Copper [PMID 20971185]; DDT [PMID 25014179]; Glyphosate [PMID 26302742, 37047296]; Lactic Acid [PMID 30851411]; N,N-diethyl-m-toluamide [PMID 28991164]; N-methyl-4-phenylpyridinium [PMID 16026605, 24810058, 28801915]; S-(1,2-dichlorovinyl)-L-cysteine [PMID 33725128]; alpha phellandrene [PMID 25075043]; aristolochic acid A [PMID 33212167]; arsenite(3-) [PMID 32406909]; bilirubin IXalpha [PMID 20196124]; bisphenol A [PMID 29275510, 29552716, 30903817, 31601247, 33221593]; crotonaldehyde [PMID 20471460]; dicrotophos [PMID 28302478]; diuron [PMID 21551480, 35967413]; dorsomorphin [PMID 27188386]; doxorubicin [PMID 29803840]; fipronil [PMID 28991164]; paracetamol [PMID 29067470, 30723492]; perfluorononanoic acid [PMID 32588087]; propofol [PMID 35238236]; ribavirin [PMID 32112805].
GAS5 is affected by sodium arsenite [PMID 34032870]; trichostatin A [PMID 24935251, 26272509, 27188386]; tris(2-butoxyethyl) phosphate [PMID 29024780]; valproic acid [PMID 15799026, 21427059, 23179753, 23527032, 25192806, 26272509 and 3 more]; vorinostat [PMID 27188386].
GAS5 is in a complex with G3BP1.